Type: phenotype
Organism: Homo sapiens

Curated causal relations that act on it:
- Calcineurin (complex: PPP3R1, PPP3CA) up-regulates [this phenotype] (indirect).
  Evidence (PMID 15363394; Homo sapiens): In this study, we have identified CaMKII and CaN-PP1 as the downstream effectors of localized Ca2+ signals in mediating attractive and repulsive turning responses of growth cones, respectively. Local Ca2+ elevation activates CaMKII and CaN-PP1 for attraction and repulsion, respectively.
- UNC5 (protein family: UNC5C, UNC5D, UNC5A, UNC5B) up-regulates [this phenotype] (indirect).
  Evidence (PMID 30108487; Homo sapiens): Netrin binding to the receptor deleted in colorectal cancer (DCC) results in attractive responses, viahomodimerization of DCC (covered in detail in later sections), whereas heterodimerization between DCC and receptor uncoordinated locomotion 5 (UNC5) converts this attractive response into repulsion
- UNC5A (Netrin receptor UNC5A) up-regulates [this phenotype] (indirect).
  Evidence (PMID 30108487; Homo sapiens): Netrin binding to the receptor deleted in colorectal cancer (DCC) results in attractive responses, viahomodimerization of DCC (covered in detail in later sections), whereas heterodimerization between DCC and receptor uncoordinated locomotion 5 (UNC5) converts this attractive response into repulsion

Regulated entity: Chemorepulsion_of_axon
Identifier: SIGNOR-PH198